Text mining of the figure suggests these Homo sapiens genes: ABCB7, SLC25A28, FDXR, FTX, GLRX5, HSPA9, ISCU, NFU1, ISCA1, LIAS, ISCA2, BOLA3, NFS1

Caption: Schematic representation of the intramitochondrial iron–sulfur cluster biosynthesis pathway (see text for details)
Paper: Clinical and genetic aspects of defects in the mitochondrial iron–sulfur cluster synthesis pathway. A. V. Vanlander, et al. J Biol Inorg Chem. 2018;23(4):495-506. PMC6006192, Fig. 1
Pathway figure: The intramitochondrial iron–sulfur cluster biosynthesis pathway (see text for details)
